Pathway figure: Desulfurobacterium thermolithotrophum HR11 metabolic pathway and tradeoff under low H2
Paper: Key role of hydrogen in regulating hydrogenases and the reductive TCA cycle in a thermophilic, autotrophic sulfur-reducing bacterium. Briana C. Kubik, et al. Appl Environ Microbiol. 2025 Dec;91(12). PMC12724263, F4

Caption: Model of D. thermolithotrophum metabolic tradeoff. Proposed metabolic pathway and metabolic tradeoff for D. thermolithotrophum HR11. The enzymes are (1) menaquinone-dependent [NiFe] hydrogenase (Hyn), (2) menaquinone-dependent [FeFe] hydrogenase (HydLSH), (3) ferredoxin-dependent [NiFe] hydrogenase (Ech), (4) NAD(P)+-dependent [NiFe] hydrogenase (HydBCDA), (5) NADH dehydrogenase, (6) NAD(P)H-dependent sulfur reductase, (7) ATP synthase, (8) fumarate reductase, (9) succinyl-CoA synthetase, (10) 2-oxoglutarate oxidoreductase, (11) isocitrate dehydrogenase, (12) aconitase, (13) ATP citrate lyase, (14) pyruvate oxidoreductase, (15) malate dehydrogenase, and (16) fumarase. CoA, coenzyme A; Fd, electron carrier ferredoxin; Q, menaquinone; rTCA cycle, reductive tricarboxylic acid cycle. Bold green and red arrows indicate a significant increase and decrease, respectively, in protein abundance on low H2 relative to high H2 conditions. Black arrows indicate no significant change in protein abundance on low H2 relative to high H2 conditions
